MRS4 (SGD:S000001760)
Organism: Saccharomyces cerevisiae S288C
Type: Gene Ontology causal activity model

Annotated activities:
- MRS4 has iron ion transmembrane transporter activity [mutant phenotype: PMID 12902335]
- MRS4 acts in iron import into the mitochondrion [direct assay: PMID 12902335]
Other statements:
- MRS4 (located in mitochondrial inner membrane) [direct assay: PMID 1703236]
- MRS4 (located in mitochondrion) [high throughput direct assay: PMID 14576278]